STAT2 deficiency and other inborn and acquired defects of type I IFN signaling result in susceptibility to viral infections
Loss of STAT2 may be dangerous in a world filled with viruses. Michael B. Jordan, et al. J Clin Invest. 2023 Jun 15;133(12). PMC10266770, F1

Inborn errors of immunity affecting molecules important for type I IFN signaling, including IFNAR1, IFNAR2, TYK2, JAK1, STAT1, and IRF9, have been previously reported to cause phenotypes of severe viral infection. Bucciol, Moens, et al. (1) now report on a large series of patients with STAT2 deficiency, indicating that STAT2 loss can lead to pronounced complications with viral infections. Type I IFNs, including multiple α and β IFNs, signal through the type I IFN receptor, which utilizes the JAK/STAT signaling pathway. In addition, acquired autoantibodies against type I IFNs have been described in many patients with severe SARS-CoV-2 infection. These manifestations indicate that type I IFNs are a critical defense against frequent viral exposure. ISG, IFN-stimulated gene; PRR, pattern recognition receptor

Text mining of the figure suggests these Homo sapiens genes: JAK1, TYK2, STAT1, STAT2
